Organism: Gibberella zeae (strain ATCC MYA-4620 / CBS 123657 / FGSC 9075 / NRRL 31084 / PH-1) (Wheat head blight fungus) (Fusarium graminearum)

Member: Deoxyhypusine hydroxylase, gene LIA1, UniProt Q4HZ35, EC 1.14.99.29
  [eIF5A protein]-deoxyhypusine + AH2 + O2 = [eIF5A protein]-hypusine + A + H2O [RHEA:14101]
  Cofactors: Fe(2+)
  Location: Cytoplasm. Nucleus
  Function: Catalyzes the hydroxylation of the N(6)-(4-aminobutyl)-L-lysine intermediate to form hypusine, an essential post-translational modification only found in mature eIF-5A factor.
  Evidence for the pathway: by sequence model

Pathway: eIF5A hypusination (protein modification) in Gibberella zeae (strain ATCC MYA-4620 / CBS 123657 / FGSC 9075 / NRRL 31084 / PH-1) (Wheat head blight fungus) (Fusarium graminearum).
